# SRI homodimer complex (Sorcin, SRI, UniProt P30626)

Organism: Homo sapiens

## Function
Calcium-binding protein that modulates excitation- contraction coupling in the heart. Contributes to calcium homeostasis in the heart sarcoplasmic reticulum. Modulates the activity of RYR2 calcium channels